Reaction: Periplasmic O antigen group O:18 polysaccharide with a short chain length (15 repeat units) (MNXM1092299) + 4 undecaprenyl diphosphate (MNXM1364680) = 5 Periplasmic O antigen group O:18 repeat unit on undecaprenyl diphosphate carrier (MNXM1094366)
Not balanced or not checked.
Compounds:
- Periplasmic O antigen group O:18 polysaccharide with a short chain length (15 repeat units) (MNXM1092299; biggM:OA18_ST)
- undecaprenyl diphosphate (MNXM1364680; chebi:53042), C55H92O7P2, charge 0, SMILES CC(C)=CCCC(C)=CCCC(C)=CCCC(C)=CCCC(C)=CCCC(C)=CCCC(C)=CCCC(C)=CCCC(C)=CCCC(C)=CCCC(C)=CCOP(=O)(O)OP(=O)(O)O
- Periplasmic O antigen group O:18 repeat unit on undecaprenyl diphosphate carrier (MNXM1094366; biggM:udcdpgalnac_b1_3_man_a1_2_man_a1_2_man)

The same reaction in each source database:
- BiGG: 4 Undecaprenyl diphosphate + Periplasmic O antigen group O:18 polysaccharide with a short chain length (15 repeat units) = 5 Periplasmic O antigen group O:18 repeat unit on undecaprenyl diphosphate carrier

Names: O-antigen group O:18 polymerase yielding a short O antigen length (15 repeat units)

Source identifiers: BiGG OA18PST
MetaNetX MNXR159861
